Class: G protein-coupled receptor

Ligands:
- Endogenous: acetylcholine (agonist, full agonist; pKi 4.5-5.4; human; PMID 12235229, 9224827, 23798605)
- Endogenous: acetylcholine (agonist, full agonist; pKi 5.6; rat; PMID 12235229)
- Approved drug: bethanechol (agonist, full agonist; pKi 4.2; human; PMID 7620715, 9224827)
- Approved drug: carbachol (agonist, full agonist; pKi 4.0-4.4; human; PMID 12235229, 9224827, 10323594)
- Approved drug: carbachol (agonist, full agonist; pKi 4.2; rat; PMID 12235229)
- Approved drug: cevimeline (agonist; pKi 5.6; human; PMID 9399977)
- Approved drug: methacholine (agonist; pEC50 6.9; rat; PMID 7620715, 9622546)
- Approved drug: pilocarpine (agonist, partial agonist; pKi 5.1; human; PMID 7620715, 9224827)
- Approved drug: xanomeline (agonist, partial agonist; pKi 7.2-7.4; human; PMID 9884068, 10323594, 36782010)
- Approved drug: N-methyl scopolamine (antagonist; pKi 10.4; human; PMID 16847442)
- Approved drug: aclidinium (antagonist, non-selective; pKi 10.1-10.2; human; PMID 19653626, 21036042)
- Approved drug: amitriptyline (antagonist; pKi 7.9; human; PMID 8100134)
- Approved drug: atropine (antagonist; pKi 8.5-9.8; human; PMID 3443095, 12049493, 11303071, 27085897)
- Approved drug: atropine (antagonist; pKi 8.7-9.3; rat; PMID 12235229, 1325587)
- Approved drug: biperiden (antagonist; pKd 8.4; human; PMID 1346637)
- Approved drug: clidinium (antagonist; pKi 9.6; human; PMID 16847442)
- Approved drug: darifenacin (antagonist, non-selective; pKi 8.9-9.1; human; PMID 11303071, 20590605, 9671109)
- Approved drug: dicyclomine (antagonist; pKi 9.0; human)
- Approved drug: dosulepin (antagonist; pKi 7.4; human; PMID 8100134)
- Approved drug: glycopyrrolate (antagonist; pIC50 9.6-9.8; human; PMID 21036043, 22854200)
- Approved drug: ipratropium (antagonist; pKi 9.3-9.8; human; PMID 11303071, 16847442, 19653626)
- Approved drug: mepenzolic acid (antagonist; pKi 8.6; human; PMID 24844758)
- Approved drug: oxybutynin (antagonist; pKi 8.8; human; PMID 22243489, 20590605)
- Approved drug: pirenzepine (antagonist; pKi 6.7; rat; PMID 1325587)
- Approved drug: pirenzepine (antagonist, non-selective; pKi 6.5-6.8; human; PMID 12049493, 2704370, 7925952, 1994002, 9113359, 2043926)
- Approved drug: propantheline (antagonist; pKi 10.0; human; PMID 12049493)
- Approved drug: revefenacin (antagonist; pKi 9.8; human; PMID 29736245)
- Approved drug: scopolamine (antagonist; pKi 9.4; human; PMID 12049493, 1346637)
- Approved drug: solifenacin (antagonist; pIC50 6.9; human; PMID 21524581)
- Approved drug: solifenacin (antagonist, non-selective; pKi 7.7-8.0; human; PMID 12122494, 20590605)
- Approved drug: tiotropium (antagonist; pKi 9.5-11.1; human; PMID 16847442, 19653626, 8441333, 22854200, 21036042)
- Approved drug: tolterodine (antagonist, non-selective; pKi 8.4-8.5; human; PMID 20590605, 9671109)
- Approved drug: tropicamide (antagonist; pKi 7.0; human; PMID 27085897)
- Approved drug: umeclidinium (antagonist, non-selective; pKi 10.2; human; PMID 19317446, 23435542)
- (+)-aceclidine (agonist, full agonist; pEC50 5.7; human; PMID 8968358)
- (-)-aceclidine (agonist, partial agonist; pEC50 5.1; human; PMID 8968358)
- McN-A-343 (agonist, partial agonist; pKi 5.0-5.3; human; PMID 7620715)
- NNC 11-1314 (agonist, full agonist; pKi 7.1-7.7; human; PMID 11504829)
- NNC 11-1585 (agonist, full agonist; pKi 8.3; human; PMID 11504829)
- NNC 11-1607 (agonist, full agonist; pKi 8.1; human; PMID 11504829)
- [3H]acetylcholine (agonist; human)
- [3H]iperoxo (agonist; pKd 8.4; human; PMID 24863257)
- arecaidine propargyl ester (agonist, full agonist; pKi 5.7; human; PMID 9224827)
- arecoline (agonist, full agonist; pKi 5.4; human; PMID 7620715, 9224827, 32717485)
- furtrethonium (agonist, full agonist; pKi 4.1; human; PMID 9224827)
- iperoxo (agonist; human; PMID 24863257)
- methylfurmethide (agonist, full agonist; pKi 4.6; human; PMID 9224827)
- milameline (agonist, partial agonist; pKi 5.1; human; PMID 10323594)
- oxotremorine (agonist, full agonist; pKi 5.3; human; PMID 7620715, 9224827)
- oxotremorine-M (agonist, full agonist; pKi 5.1; human; PMID 9224827)
- pentylthio-TZTP (agonist, full agonist; pKi 8.1; human; PMID 9224827)
- sabcomeline (agonist, partial agonist; pKi 7.0; human; PMID 10323594)
- N-benzyl brucine (allosteric modulator, negative; pKd 3.8; human; PMID 9495826)
- N-benzyl brucine (allosteric modulator, positive; pKd 3.8; human; PMID 9495826)
- Gö 7874 (allosteric modulator, negative; pKd 5.1; human; PMID 10860942)
- N-chloromethyl-brucine (allosteric modulator, positive; pKd 3.3; human; PMID 9495826)
- VU0119498 (allosteric modulator, positive; pEC50 5.2; human; PMID 19438238)
- WIN 51,708 (allosteric modulator, negative; pKd 5.5; human; PMID 12435818)
- WIN 62,577 (allosteric modulator, positive; pKd 5.1; human; PMID 12435818)
- alcuronium (allosteric modulator, negative; pKd 5.8; human; PMID 9224827)
- brucine (allosteric modulator, negative; pKd 3.6-4.0; human; PMID 9224827, 9495826)
- brucine N-oxide (allosteric modulator, neutral; pKd 2.5; human; PMID 9495826)
- brucine N-oxide (allosteric modulator, positive; pKd 2.5; human; PMID 9495826)
- strychnine (allosteric modulator, negative; pKd 4.2-5.7; human; PMID 7651370, 9224827)
- thiochrome (allosteric modulator, neutral; pKd 4.4; human; PMID 14722259)
- vinburnine (allosteric modulator, neutral; pKd 5.2; human; PMID 9224827)
- vincamine (allosteric modulator, neutral; pKd 5.7; human; PMID 9224827)
- (S)-dimetindene (antagonist; pKi 6.9; human; PMID 12593665)
- 4-DAMP (antagonist; pKi 9.3; human; PMID 1994002)
- 4-DAMP (antagonist; pKi 9.2; rat; PMID 1325587)
- p-F-HHSiD (antagonist; pKi 7.3-7.9; human; PMID 12049493, 8759038)
- p-F-HHSiD (antagonist; pKi 8.0; rat; PMID 1325587)
- AE9C90CB (antagonist, non-selective; pKi 9.9; human; PMID 20590605)
- AFDX384 (antagonist; pKi 7.2; human; PMID 1994002)
- AQ-RA 741 (antagonist, non-selective; pKi 7.2-7.3; human; PMID 1994002, 9671109)
- CHF-6366 (antagonist; pKd 10.2; human; PMID 35901125)
- ML381 (antagonist, non-selective; pKi 4.5; human; PMID 24692176)
- UH-AH 37 (antagonist, non-selective; pKi 8.1-8.2; human; PMID 2043926, 9671109)
- VU0255035 (antagonist; pKi 6.1; human; PMID 19407080)
- [3H]4-DAMP (antagonist, selective; pKi 8.8-9.4; human; PMID 32079174, 23962466)
- [3H]N-methyl scopolamine (antagonist; pKd 10.0; rat; PMID 7687290, 12235229)
- [3H]N-methyl scopolamine (antagonist; pKd 9.7-10.2; human; PMID 7651370, 9224827, 11303071, 16369696, 9846649, 7562472)
- [3H]QNB (antagonist; pKd 10.4; human; PMID 3443095, 7562472)
- [3H]darifenacin (antagonist, selective; pKd 9.5; human; PMID 9029489)
- [3H]tiotropium (antagonist; pKd 10.7; human; PMID 23435542)
- guanylpirenzepine (antagonist; pKi 6.2; rat; PMID 8813552)
- hexahydrodifenidol (antagonist; pKi 7.8; human; PMID 2704370)
- hexahydrosiladifenidol (antagonist; pKi 7.7-8.0; human; PMID 8759038, 2704370)
- hexocyclium (antagonist; pKi 8.9; human; PMID 2704370)
- himbacine (antagonist, non-selective; pKi 6.9-7.2; human; PMID 7925952, 1331410, 1994002)
- lithocholylcholine (antagonist; pKi 6.0; rat; PMID 12235229)
- lithocholylcholine (antagonist; pKi 6.0; human; PMID 12235229)
- methoctramine (antagonist; pKi 6.1-6.9; human; PMID 8759038, 2704370, 9029489, 1994002, 9113359)
- muscarinic toxin 3 (antagonist; pKi 6.0; human; PMID 7925952)
- muscarinic toxin 7 (antagonist, non-selective; pKi 5.0; human; PMID 10799315)
- otenzepad (antagonist; pKi 6.1; human; PMID 2704370)
- otenzepad (antagonist; pKi 6.0; rat; PMID 1325587)
- silahexocyclium (antagonist; pKi 8.9; human; PMID 2704370)
- tripitramine (antagonist, non-selective; pKi 6.8; human; PMID 18595721)

Target: M3 receptor
Family: Acetylcholine receptors (muscarinic)
Genes: human CHRM3; mouse Chrm3; rat Chrm3